Candidate Homo sapiens genes, from OCR of the figure and alias matching: VLDLR, DAB1, RHOA
Candidate Mus musculus genes, from OCR of the figure and alias matching: Vldlr, Dab1, Rhoa, Ltp

Caption: ECM receptors control a key set of biochemical signaling modules, shown here within a dendritic spine. Integrins can activate a number of kinase signaling cascades that regulate downstream proteins to modulate the actin cytoskeleton and control dendrite and synapse stability. Additionally, some of these cascades activate NMDA receptors via phosphorylation of different NMDA subunit intracellular tails, which leads to calcium (Ca2+) influx and the induction of LTP. Very low-density lipoprotein (VLDLR) and apolipoprotein E (ApoER2) signal through a well-characterized pathway to Disabled-1 (DAB1). Finally, syndecans can activate the actin regulatory molecule cortactin to control F-actin stability and impact synaptic function. Together, these pathways impact cytoskeletal regulation, LTP induction, neuronal morphology, and stability.
Paper: ECM receptors in neuronal structure, synaptic plasticity, and behavior. Meghan E. Kerrisk, et al. Prog Brain Res. ;214:101-131. PMC4640673, F2
Pathway figure: ECM receptors in neuronal structure, synaptic plasticity, and behavior
